Pathway figure: Metabolic pathways regulating oxidative stress and endosome traffic controlling the recycling of receptor and adaptor proteins between the cell surface and lysosomes
Paper: Oxidative stress and endosome recycling are complementary mechanisms reorganizing the T-cell receptor signaling complex in SLE . Andras Perl. Clin Immunol. 2012 Mar;142(3):219-222. PMC4048946, F1
Automatic matches of the figure's words to Homo sapiens gene names (unchecked): CD4, CD2, LCK, LAT, PLCG1, MTOR, MIP, CD86, CD2AP, CBL, STIM1

Caption: Schematic diagram of the metabolic pathways regulating oxidative stress and endosome traffic controlling the recycling of receptor and adaptor proteins between the cell surface and lysosomes. The pentose phosphate pathway (PPP), reduced glutathione (GSH), and nitric oxide (NO) regulate mitochondrial electron transport, the transmembrane potential (Δψm) and the production of reactive oxygen intermediates. The mammalian target of rapamcyin (mTOR) senses Δψm and regulates endosome traffic, protein homeostasis through balancing translation and lysosomal degradation via autophagy. Necrosis-prone T cells release oxidized DNA and HMGB1 which stimulate macrophages, and dendritic cells to produce NO and interferon alpha (IFN-α). Oxidation of cysteine residues and endocytic recycling are proposed to mediate the depletion of the linker for activation of T cells (LAT) in lipid rafts of T lymphocytes in patients with SLE.
